Organism: Plasmodium falciparum 3D7
Source: Malaria Parasite Metabolic Pathways (MPMP)

Proteins in the map:
- a-tubulin: PF3D7_0422300 (alpha tubulin 2, transcript expression profile microgametocyte); PF3D7_0903700 (alpha tubulin 1)
- b-tubulin: PF3D7_1008700 (tubulin beta chain); PF3D7_1475700 (tubulin epsilon chain, putative)
- Dyn1: PF3D7_1145400 (dynamin-like protein)
- g-tubulin: PF3D7_0315300 (conserved Plasmodium protein, unknown function); PF3D7_0803700 (tubulin gamma chain); PF3D7_1229500 (T-complex protein 1 subunit gamma)
- Hsp110: PF3D7_1116800 (heat shock protein 101 chaperone protein ClpB2)
- Hsp70: PF3D7_0818900 (PfHsp70-1)
- Kinesin 8b: PF3D7_0111000 (kinesin-8b)
- kinesin-5: PF3D7_0317500
- kinesin-8b: PF3D7_0111000
- Other gTuRC proteins: PF3D7_0613500 (AP-3 complex subunit beta, putative); PF3D7_1138600 (beta-catenin-like protein 1, putative)
- SPC97 and SPC98 homologues: PF3D7_0303500 (spindle pole body protein, putative); PF3D7_0933500 (gamma-tubulin complex component, putative)

Pathway name: Effect of different motors on spindle length

Category: Genetic Information Processing > Chromosome structure (Mitosis and Chromosome Separation)
